Organism: Yersinia pestis (strain Pestoides F)

Sub-pathway: heme O from protoheme
Step 1 of 1: Protoheme IX farnesyltransferase, gene cyoE (YPDSF_2803), UniProt A4TPF3, EC 2.5.1.141
  heme b + (2E,6E)-farnesyl diphosphate + H2O = Fe(II)-heme o + diphosphate [RHEA:28070]
  Location: Cell inner membrane; Multi-pass membrane protein
  Evidence for the pathway: by sequence model

Pathway: heme O biosynthesis (porphyrin-containing compound metabolism) in Yersinia pestis (strain Pestoides F).
